# F420H2 dehydrogenase subunit I
KEGG ortholog K22164
Symbol: fpoI
EC: 1.5.98.3

Functional classification:
KEGG Orthology (KO) > Not Included in Pathway or Brite > Unclassified: metabolism > Enzymes with EC numbers
Enzymes > 1. Oxidoreductases > 1.5  Acting on the CH-NH group of donors > 1.5.98  With other, known, physiological acceptors > 1.5.98.3  coenzyme F420:methanophenazine dehydrogenase

Cross-references:
COG: COG1143
TC: 3.D.9.1

References:
Baumer S et al. The F420H2 dehydrogenase from Methanosarcina mazei is a Redox-driven proton pump closely related to NADH dehydrogenases. J Biol Chem 275:17968-73 (2000) doi:10.1074/jbc.M000650200
